Reaction: mitochondrial tRNA pseudouridine 27/28 = mitochondrial tRNA uridine 27/28
Mass and charge balanced.
Compounds:
- mitochondrial tRNA pseudouridine 27/28 (MNXM19396; metacycM:Mitochondrial-tRNA-Pseudouridines-27-28), C9H10N2O12P2*2, charge -2, SMILES [*]OP(=O)([O-])OC[C@H]1O[C@@H](C2=CNC(=O)NC2=O)[C@H](O)[C@@H]1OP(=O)([O-])O[*]
- mitochondrial tRNA uridine 27/28 (MNXM19397; metacycM:Mitochondrial-tRNA-Uridines-27-28), C9H10N2O12P2*2, charge -2, SMILES [*]OP(=O)([O-])OC[C@H]1O[C@@H](N2C=CC(=O)NC2=O)[C@H](O)[C@@H]1OP(=O)([O-])O[*]

The same reaction in each source database:
- MetaCyc: mitochondrial tRNA uridine 27/28 => mitochondrial tRNA pseudouridine 27/28
- ModelSEED: Mitochondrial-tRNA-Uridines-27-28 = Mitochondrial-tRNA-Pseudouridines-27-28

Names: Pus2; Pus2p; RNA:pseudouridine synthases 2; RXN-12497.c; tRNA pseudouridine27/28 synthase; tRNA-uridine27/28 uracil mutase; mitochondrial tRNA pseudouridine(27/28) synthase
EC numbers: 5.4.99.44 (mitochondrial tRNA pseudouridine(27/28) synthase)
Source identifiers: MetaCyc RXN-12497, ModelSEED rxn22950
MetaNetX MNXR117593
